Organism: Homo sapiens
Category: Protein Pathway / Immunological; Gene Regulatory; Cytokine Signaling; Cytoskeletal Signaling; Kinase Signaling; Cellular Response

Reactions and transport:
1. Transport: Calcium [Endoplasmic Reticulum] => Calcium [Cytoplasm]; transporter: Inositol 1,4,5-trisphosphate receptor type 1 (ITPR1)
2. Adenosine triphosphate => cAMP + Pyrophosphate; catalyst: Adenylate cyclase type 1 (ADCY1); EC 4.6.1.1; in Cytoplasm
3. Gα_Guanosine diphosphate_Gβγ (Homo sapiens)_Lysophosphatidic acid receptor 5 (Homo sapiens) (LPAR5, GNB1, GNG2) => Lysophosphatidic acid_Lysophosphatidic acid receptor 5 (Homo sapiens) (LPAR5) + Guanosine triphosphate_Gα + Gβγ (GNB1, GNG2); in Cell Membrane
4. Water + phosphatidylinositol 4,5-bisphosphate => 1,2-diacyl-sn-glycerol + Inositol 1,4,5-trisphosphate; catalyst: 1-phosphatidylinositol 4,5-bisphosphate phosphodiesterase beta-1 (PLCB1); in Cell Membrane

Regulation:
[Guanosine triphosphate:Gαi/o] inhibits (-) Adenylyl cyclase
Ras activates (+) RAF
[Guanosine triphosphate:Gαi/o] activates (+) PI3K
[Guanosine triphosphate:Gαi/o] activates (+) Ras
MEK activates (+) MAPK
RAC-alpha serine/threonine-protein kinase (AKT1) activates (+) NF-κB
RAF activates (+) MEK
PI3K activates (+) RAC-alpha serine/threonine-protein kinase (AKT1)
[Guanosine triphosphate:Gα12/13] activates (+) Rho
PI3K activates (+) Rac
Rho activates (+) Serum response factor (SRF)
[Guanosine triphosphate:Gαq/11] activates (+) PLC
Rho activates (+) Rho-associated protein kinase 1 (ROCK1)
Calcium activates (+) PKC
1,2-Diacyl-sn-glycerol activates (+) PKC
Rho-associated protein kinase 1 (ROCK1) activates (+) NF-κB
PKC activates (+) NF-κB
Gαs activates (+) Adenylyl cyclase
Lysophosphatidic acid activates (+) [Gα:Guanosine diphosphate:Gβγ:Lysophosphatidic acid receptor 5]
Inositol 1,4,5-trisphosphate activates (+) Inositol 1,4,5-trisphosphate receptor type 1 (ITPR1)

Linked pathways:
Phospholipid Biosynthesis (SMP0000025) via Lysophosphatidic acid

Proteins:
Gβ (GNB1, P62873); Ras; RAF; MEK; MAPK; Serum response factor (SRF, P11831); Guanine nucleotide-binding protein G(s) subunit alpha isoforms XLas (GNAS, Q5JWF2); Lysophosphatidic acid receptor 5 (LPAR5, Q9H1C0); Gγ (GNG2, P59768); Rho-associated protein kinase 1 (ROCK1, Q13464); Inositol 1,4,5-trisphosphate receptor type 1 (ITPR1, Q14643); Adenylate cyclase type 1 (ADCY1, Q08828); RAC-alpha serine/threonine-protein kinase (AKT1, P31749); 1-phosphatidylinositol 4,5-bisphosphate phosphodiesterase beta-1 (PLCB1, Q9NQ66); PI3K; NF-κB; Rac; Rho; PLC; PKC; Gα; Gαi/o; Gαq/11; Gα12/13; Adenylyl cyclase

Metabolites:
1,2-diacyl-sn-glycerol; Adenosine triphosphate; Calcium; Guanosine diphosphate; Guanosine triphosphate; Inositol 1,4,5-trisphosphate; Lysophosphatidic acid; Pyrophosphate; Water; cAMP; phosphatidylinositol 4,5-bisphosphate

Summary:
Lysophosphatidic acid (LPA) is a water-soluble phospholipid derivative and a potent signalling molecule that binds to six known lysophosphatidic acid receptors (LPARs), named LPA1-LPA6. All six receptors belong to the G protein-coupled receptor (GPCR) superfamily which initiates intracellular signalling cascades via four G protein classes differentiated by their α subunit type: Gαs, Gαi/o, Gαq/11, Gα12/13. GPCRs mediate a wide range of biological processes, including cell survival, proliferation, migration, and differentiation, vascular regulation, and cytokine release. Due to LPA's physiological importance, abnormal LPA signalling likely contributes to the pathophysiology of many diseases. LPA biosynthesis proceeds through two major pathways: (1) the conversion of lysophospholipids (e.g. LPC, LPE, LPS) into LPA via autotaxin (ATX/Enpp2) and (2) the conversion of phosphatidic acid (PA) into LPA via phospholipase A1 or A2 (PLA1/PLA2). The binding of LPA to an LPAR allosterically activates the heterotrimeric G protein by exchanging GDP for GTP at the G protein's alpha subunit. This results in the dissociation of a Gα-GTP monomer and a Gβγ dimer from the receptor which allows both complexes to begin signalling cascades via downstream effectors. LPA1 signalling has been implicated in important processes such as cell survival, proliferation, adhesion, migration, immune function, and myelination. This receptor can couple with the G proteins Gαi/o, Gαq/11, and Gα12/13. The Gαi/o subunit inhibits the enzyme adenylyl cyclase (AC) which catalyzes the production of the important secondary messenger 3',5'-cyclic AMP (cAMP) from adenosine triphosphate (ATP). Other downstream effectors of Gαi/o include the MAPK/ERK pathway, the PI3K/Akt pathway, and P13K/Rac signalling. The Gαq/11 subunit activates phospholipase C (PLC) which cleaves the membrane lipid phosphatidylinositol 4,5-bisphosphate (PIP2) into the secondary messengers inositol 1,4,5-trisphosphate (IP3) and diacylglycerol (DAG). IP3 diffuses through the cytoplasm to the ER and binds to the inositol 1,4,5-trisphosphate (Ins3P) receptor, releasing calcium from the endoplasmic reticulum into the cytoplasm. Both calcium and DAG activate the kinase activity of protein kinase C beta (PKC). Among many other functions, PKC activates NF-κB. This leads to increased antigen presentation and increased expression of pro-inflammatory cytokines, cell adhesion molecules, and chemotactic factors. The Gα12/13 subunit regulates cell motility and cytoskeletal remodelling by activating the Rho/ROCK and Rho/SRF pathways.

References:
PMID 25593637, PMID 26594106, PMID 20055701, PMID 24643338, PMID 24482543, PMID 12853948, PMID 12690205, PMID 11118617

Pathway: Lysophosphatidic Acid LPA5 Signalling (SMP0063757, PW064747)